Organism: Homo sapiens
Source: DisGeNet, disease

Members (4):
1. ADORA2A, GABRB3, LMX1B, MEIS1

Category: Transient Insomnia